# Beta-gamma crystallin domain containing
Organism: Homo sapiens
Source: HGNC, mainclass

Members (3):
- CRYBG1, CRYBG2, CRYBG3